Organism: Photorhabdus laumondii subsp. laumondii (strain DSM 15139 / CIP 105565 / TT01) (Photorhabdus luminescens subsp. laumondii)

Sub-pathway: L-glutamate 5-semialdehyde from L-glutamate
Step 1 of 2: Glutamate 5-kinase, gene proB (plu1243), UniProt Q7N7B2, EC 2.7.2.11
  L-glutamate + ATP = L-glutamyl 5-phosphate + ADP [RHEA:14877]
  Location: Cytoplasm
  Evidence for the pathway: by sequence model
Step 2 of 2: Gamma-glutamyl phosphate reductase, gene proA (plu1244), UniProt Q7N7B1, EC 1.2.1.41
  L-glutamate 5-semialdehyde + phosphate + NADP(+) = L-glutamyl 5-phosphate + NADPH + H(+) [RHEA:19541]
  Location: Cytoplasm
  Evidence for the pathway: by sequence model

Pathway: L-proline biosynthesis (amino-acid biosynthesis) in Photorhabdus laumondii subsp. laumondii (strain DSM 15139 / CIP 105565 / TT01) (Photorhabdus luminescens subsp. laumondii).
